Ortholog: ubiquitin carboxyl-terminal hydrolase 17
KEGG ortholog K11845
Symbol: USP17, DUB3
EC: 3.4.19.12

## Functional classification
- KEGG Orthology (KO) > Brite Hierarchies > Protein families: metabolism > Peptidases and inhibitors
- KEGG Orthology (KO) > Brite Hierarchies > Protein families: genetic information processing > Ubiquitin system
- Enzymes > 3. Hydrolases > 3.4  Acting on peptide bonds (peptidases) > 3.4.19  Omega peptidases > 3.4.19.12  ubiquitinyl hydrolase 1
- Peptidases and inhibitors > Cysteine peptidases > Family C19: ubiquitin-specific protease family
- Ubiquitin system > Deubiquitinating enzyme (DUB) > Ubiquitin-specific proteases (UBPs) > UBP/USP

## Genes in model organisms
- Homo sapiens (human): USP17L10, USP17L11, USP17L12, USP17L13, USP17L17, USP17L18, USP17L19, USP17L20, USP17L21, USP17L22, USP17L15, 124906399, 124906400, 124906401, 124906402, 124906403, 124906405, 124906406, 124906408, 124906409, 124906410, 124906411, 124906412, 124906415, 124906416, 128966573, 128966606, 128966617, 128966618, 128966619, 128966620, 128966621, 128966626, 128966670, USP17L2, USP17L8, USP17L7, USP17L1, USP17L4, USP17L3, USP17L24, USP17L25, USP17L26, USP17L5, USP17L27, USP17L28, USP17L29, USP17L30
- Mus musculus (house mouse): Usp17la, Usp17lc, Usp17lb, Usp17ld, Usp17le
- Rattus norvegicus (rat): Usp17la2, Usp17l8

## Cross-references
- GO: 0004843

## References
- Burrows JF et al. DUB-3, a cytokine-inducible deubiquitinating enzyme that blocks proliferation. J Biol Chem 279:13993-4000 (2004) PMID:14699124
